Participants:
- 1-(9Z-octadecenoyl)-sn-glycero-3-phospho-L-serine [1-oleoyl-sn-glycero-3-phosphoserine(1−)]: CHEBI:74617; formula C24H45NO9P, charge -1; SMILES CCCCCCCC/C=C\CCCCCCCC(=O)OC[C@@H](O)COP(=O)([O-])OC[C@H]([NH3+])C(=O)[O-]
- (5Z,8Z,11Z,14Z)-eicosatetraenoyl-CoA [arachidonoyl-CoA(4−)]: CHEBI:57368; formula C41H62N7O17P3S, charge -4; SMILES CCCCC/C=C\C/C=C\C/C=C\C/C=C\CCCC(=O)SCCNC(=O)CCNC(=O)[C@H](O)C(C)(C)COP(=O)([O-])OP(=O)([O-])OC[C@H]1O[C@@H](n2cnc3c(N)ncnc32)[C@H](O)[C@@H]1OP(=O)([O-])[O-]
- 1-(9Z-octadecenoyl)-2-(5Z,8Z,11Z,14Z-eicosatetraenoyl)-sn-glycero-3-phospho-L-serine [1-oleoyl-2-arachidonoyl-sn-glycero-3-phospho-L-serine(1−)]: CHEBI:74897; formula C44H75NO10P, charge -1; SMILES CCCCC/C=C\C/C=C\C/C=C\C/C=C\CCCC(=O)O[C@H](COC(=O)CCCCCCC/C=C\CCCCCCCC)COP(=O)([O-])OC[C@H]([NH3+])C(=O)[O-]
- CoA [coenzyme A(4−)]: CHEBI:57287; formula C21H32N7O16P3S, charge -4; SMILES CC(C)(COP(=O)([O-])OP(=O)([O-])OC[C@H]1O[C@@H](n2cnc3c(N)ncnc32)[C@H](O)[C@@H]1OP(=O)([O-])[O-])[C@@H](O)C(=O)NCCC(=O)NCCS
Reaction SMILES (left to right): CCCCCCCC/C=C\CCCCCCCC(=O)OC[C@@H](O)COP(=O)([O-])OC[C@H]([NH3+])C(=O)[O-].CCCCC/C=C\C/C=C\C/C=C\C/C=C\CCCC(=O)SCCNC(=O)CCNC(=O)[C@H](O)C(C)(C)COP(=O)([O-])OP(=O)([O-])OC[C@H]1O[C@@H](N2C=NC3=C2N=CN=C3N)[C@H](O)[C@@H]1OP(=O)([O-])[O-]>>CCCCC/C=C\C/C=C\C/C=C\C/C=C\CCCC(=O)O[C@H](COC(=O)CCCCCCC/C=C\CCCCCCCC)COP(=O)([O-])OC[C@H]([NH3+])C(=O)[O-].CC(C)(COP(=O)([O-])OP(=O)([O-])OC[C@H]1O[C@@H](N2C=NC3=C2N=CN=C3N)[C@H](O)[C@@H]1OP(=O)([O-])[O-])[C@@H](O)C(=O)NCCC(=O)NCCS
Status: approved, chemically balanced.

Enzymes curated in Swiss-Prot (9 proteins, 5 organisms):
- Homo sapiens (Human): LPCAT3, Lysophospholipid acyltransferase 5 (Q6P1A2; physiological direction left-to-right; experimental; PMID:18772128); AGPAT3, 1-acyl-sn-glycerol-3-phosphate acyltransferase gamma (Q9NRZ7; physiological direction left-to-right; experimental; PMID:21173190); AGPAT5, 1-acyl-sn-glycerol-3-phosphate acyltransferase epsilon (Q9NUQ2; physiological direction left-to-right; experimental; PMID:21173190)
- Mus musculus (Mouse): Lpcat3, Lysophospholipid acyltransferase 5 (Q91V01; physiological direction left-to-right; experimental; PMID:18287005); Agpat5, 1-acyl-sn-glycerol-3-phosphate acyltransferase epsilon (Q9D1E8; physiological direction left-to-right; by similarity); Agpat3, 1-acyl-sn-glycerol-3-phosphate acyltransferase gamma (Q9D517; physiological direction left-to-right; by similarity)
- Bos taurus (Bovine): LPCAT3, Lysophospholipid acyltransferase 5 (Q3SZL3; physiological direction left-to-right; by similarity)
- Pongo abelii (Sumatran orangutan) (Pongo pygmaeus abelii): AGPAT3, 1-acyl-sn-glycerol-3-phosphate acyltransferase gamma (Q5RA57; physiological direction left-to-right; by similarity)
- Rattus norvegicus (Rat): Lpcat3, Lysophospholipid acyltransferase 5 (Q5FVN0; physiological direction left-to-right; by similarity)

Literature: PMID:21173190, PMID:18772128, PMID:18287005

These participants make up RHEA:37379: 1-(9Z-octadecenoyl)-sn-glycero-3-phospho-L-serine + (5Z,8Z,11Z,14Z)-eicosatetraenoyl-CoA = 1-(9Z-octadecenoyl)-2-(5Z,8Z,11Z,14Z-eicosatetraenoyl)-sn-glycero-3-phospho-L-serine + CoA
Gene Ontology function: GO:0106263 1-acylglycerophosphoserine O-acyltransferase activity
Specific form of: a 1-acyl-sn-glycero-3-phospho-L-serine + (5Z,8Z,11Z,14Z)-eicosatetraenoyl-CoA = 1-acyl-2-(5Z,8Z,11Z,14Z-eicosatetraenoyl)-sn-glycero-3-phospho-L-serine + CoA (RHEA:37571)
